Tumor progression targeting PDGFR-B signaling pathway, contributed to the pathogenesis of DFSP (created with Biorender.com)
Molecular pathways and therapeutic strategies in dermatofibrosarcoma protuberans (DFSP): unravelling the tumor’s genetic landscape. Harpreet Singh, et al. EXCLI J. 2024;23(NA). PMC11231459, F2

Mechanisms of tumor progression targeting PDGFR-B signaling pathway, contributed to the pathogenesis of DFSP (created with Biorender.com)

Possible Homo sapiens genes, matched automatically to the figure's text: PDGFB, PTEN, STAT2, STAT1, MTOR, COL1A1
Possible Mus musculus genes, matched automatically to the figure's text: Pdgfb, Pten, Stat2, Stat1, Stat3, Stat6, Mtor, Col1a1
